Pathway: selenocysteinyl-tRNA(Sec) biosynthesis
Organism: Clostridium perfringens (strain ATCC 13124 / DSM 756 / JCM 1290 / NCIMB 6125 / NCTC 8237 / Type A)

Class: Aminoacyl-tRNA biosynthesis

Sub-pathway: L-seryl-tRNA(Sec) from L-serine and tRNA(Sec)
Step 1 of 1: Serine--tRNA ligase, gene serS (CPF_0014), UniProt Q0TV53, EC 6.1.1.11
  tRNA(Ser) + L-serine + ATP = L-seryl-tRNA(Ser) + AMP + diphosphate + H(+) [RHEA:12292]
  tRNA(Sec) + L-serine + ATP = L-seryl-tRNA(Sec) + AMP + diphosphate + H(+) [RHEA:42580]
  Location: Cytoplasm
  Evidence for the pathway: by sequence model

Sub-pathway: selenocysteinyl-tRNA(Sec) from L-seryl-tRNA(Sec) (bacterial route)
Step 1 of 1: L-seryl-tRNA(Sec) selenium transferase, gene selA (CPF_2373), UniProt Q0TNJ4, EC 2.9.1.1
  L-seryl-tRNA(Sec) + selenophosphate + H(+) = L-selenocysteinyl-tRNA(Sec) + phosphate [RHEA:22728]
  Cofactors: pyridoxal 5'-phosphate
  Location: Cytoplasm
  Function: Converts seryl-tRNA(Sec) to selenocysteinyl-tRNA(Sec) required for selenoprotein biosynthesis.
  Evidence for the pathway: by sequence model
